cumene hydroperoxide + 2 glutathione = 2-phenylpropan-2-ol + glutathione disulfide + H2O
Rhea reaction RHEA:69651

Participants:
- cumene hydroperoxide: CHEBI:78673; formula C9H12O2, charge 0; SMILES CC(C)(OO)c1ccccc1
- 2 x glutathione [glutathionate(1−)]: CHEBI:57925; formula C10H16N3O6S, charge -1; SMILES [NH3+][C@@H](CCC(=O)N[C@@H](CS)C(=O)NCC(=O)[O-])C(=O)[O-]
- 2-phenylpropan-2-ol: CHEBI:131607; formula C9H12O, charge 0; SMILES CC(C)(O)c1ccccc1
- glutathione disulfide [glutathione disulfide(2−)]: CHEBI:58297; formula C20H30N6O12S2, charge -2; SMILES [NH3+][C@@H](CCC(=O)N[C@@H](CSSC[C@H](NC(=O)CC[C@H]([NH3+])C(=O)[O-])C(=O)NCC(=O)[O-])C(=O)NCC(=O)[O-])C(=O)[O-]
- H2O [water]: CHEBI:15377; formula H2O, charge 0; SMILES O
Reaction SMILES (left to right): CC(C)(OO)C1=CC=CC=C1.[NH3+][C@@H](CCC(=O)N[C@@H](CS)C(=O)NCC(=O)[O-])C(=O)[O-].[NH3+][C@@H](CCC(=O)N[C@@H](CS)C(=O)NCC(=O)[O-])C(=O)[O-]>>CC(C)(O)C1=CC=CC=C1.[NH3+][C@@H](CCC(=O)N[C@@H](CSSC[C@H](NC(=O)CC[C@H]([NH3+])C(=O)[O-])C(=O)NCC(=O)[O-])C(=O)NCC(=O)[O-])C(=O)[O-].[H]O[H]
Status: approved, chemically balanced.
Specific form of: a hydroperoxide + 2 glutathione = an alcohol + glutathione disulfide + H2O (RHEA:62632)

Enzymes curated in Swiss-Prot (52 proteins, 15 organisms):
- Homo sapiens (Human): GSTA4, Glutathione S-transferase A4 (O15217; physiological direction left-to-right; experimental; PMID:9461507); CLIC2, Chloride intracellular channel protein 2 (O15247; physiological direction left-to-right; curator inference; PMID:15147738); GPX1, Glutathione peroxidase 1 (P07203; physiological direction left-to-right; experimental; PMID:36608588); GSTA1, Glutathione S-transferase A1 (P08263; physiological direction left-to-right; experimental; PMID:10395737); GSTA2, Glutathione S-transferase A2 (P09210; physiological direction left-to-right; experimental; PMID:10395737, PMID:15077012); GPX2, Glutathione peroxidase 2 (P18283; physiological direction left-to-right; experimental; PMID:36608588, PMID:8428933); GPX4, Phospholipid hydroperoxide glutathione peroxidase GPX4 (P36969; physiological direction left-to-right; experimental; PMID:36608588); GSTA3, Glutathione S-transferase A3 (Q16772; physiological direction left-to-right; by similarity); GSTA5, Glutathione S-transferase A5 (Q7RTV2; physiological direction left-to-right; by similarity)
- Mus musculus (Mouse): Gpx4, Phospholipid hydroperoxide glutathione peroxidase GPX4 (O70325; physiological direction left-to-right; by similarity); Gsta2, Glutathione S-transferase A2 (P10648; physiological direction left-to-right; by similarity); Gpx1, Glutathione peroxidase 1 (P11352; physiological direction left-to-right; experimental; PMID:9126277); Gsta1, Glutathione S-transferase A1 (P13745; physiological direction left-to-right; by similarity); Gsta4, Glutathione S-transferase A4 (P24472; physiological direction left-to-right; by similarity); Gsta3, Glutathione S-transferase A3 (P30115; physiological direction left-to-right; by similarity); Gpx2, Glutathione peroxidase 2 (Q9JHC0; physiological direction left-to-right; by similarity)
- Rattus norvegicus (Rat): Gsta1, Glutathione S-transferase alpha-1 (P00502; physiological direction left-to-right; by similarity); Gpx1, Glutathione peroxidase 1 (P04041; physiological direction left-to-right; by similarity); Gsta2, Glutathione S-transferase alpha-2 (P04903; physiological direction left-to-right; by similarity); Gsta3, Glutathione S-transferase alpha-3 (P04904; physiological direction left-to-right; experimental; PMID:9679543); Gsta4, Glutathione S-transferase alpha-4 (P14942; physiological direction left-to-right; by similarity); Gpx4, Phospholipid hydroperoxide glutathione peroxidase (P36970; physiological direction left-to-right; by similarity); Gsta5, Glutathione S-transferase alpha-5 (P46418; physiological direction left-to-right; experimental; PMID:9679543); Gpx2, Glutathione peroxidase 2 (P83645; physiological direction left-to-right; by similarity); Clic2, Chloride intracellular channel protein 2 (Q5M883; physiological direction left-to-right; by similarity)
- Sus scrofa (Pig): GPX4, Phospholipid hydroperoxide glutathione peroxidase (P36968; physiological direction left-to-right; experimental; PMID:3978121); Glutathione S-transferase alpha M14 (P51781; physiological direction left-to-right; by similarity); GPX1, Glutathione peroxidase 1 (Q8MJ14; physiological direction left-to-right; by similarity)
- Antechinus stuartii (Brown marsupial mouse): Glutathione S-transferase (P80894; physiological direction left-to-right; by similarity)
- Bos taurus (Bovine): GSTA2, Glutathione S-transferase A2 (O18879; physiological direction left-to-right; by similarity); GPX1, Glutathione peroxidase 1 (P00435; physiological direction left-to-right; by similarity); GSTA1, Glutathione S-transferase A1 (Q28035; physiological direction left-to-right; by similarity); GSTA4, Glutathione S-transferase A4 (Q5E9G0; physiological direction left-to-right; by similarity); GPX4, Phospholipid hydroperoxide glutathione peroxidase (Q9N2J2; physiological direction left-to-right; by similarity)
- Callithrix jacchus (White-tufted-ear marmoset) (Simia Jacchus): GPX2, Glutathione peroxidase 2 (Q0EF98; physiological direction left-to-right; by similarity); GPX1, Glutathione peroxidase 1 (Q0EF99; physiological direction left-to-right; by similarity); GPX4, Phospholipid hydroperoxide glutathione peroxidase (Q32QL6; physiological direction left-to-right; by similarity)
- Cavia porcellus (Guinea pig): Glutathione S-transferase A (P81706; physiological direction left-to-right; by similarity)
- Gallus gallus (Chicken): Glutathione S-transferase (Q08392; physiological direction left-to-right; by similarity)
- Hylobates lar (Lar gibbon) (White-handed gibbon): GPX4, Phospholipid hydroperoxide glutathione peroxidase (Q4AEH1; physiological direction left-to-right; by similarity); GPX2, Glutathione peroxidase 2 (Q4AEH9; physiological direction left-to-right; by similarity)
- Macaca fuscata fuscata (Japanese macaque): GPX4, Phospholipid hydroperoxide glutathione peroxidase (Q4AEH0; physiological direction left-to-right; by similarity); GPX2, Glutathione peroxidase 2 (Q4AEH8; physiological direction left-to-right; by similarity); GPX1, Glutathione peroxidase 1 (Q865R2; physiological direction left-to-right; by similarity)
- Oryctolagus cuniculus (Rabbit): GPX1, Glutathione peroxidase 1 (P11909; physiological direction left-to-right; by similarity); Glutathione S-transferase alpha I (Q08863; physiological direction left-to-right; by similarity)
- Pan troglodytes (Chimpanzee): GPX1, Glutathione peroxidase 1 (Q0EFA0; physiological direction left-to-right; by similarity)
- Pongo pygmaeus (Bornean orangutan): GPX4, Phospholipid hydroperoxide glutathione peroxidase (Q4AEH2; physiological direction left-to-right; by similarity); GPX2, Glutathione peroxidase 2 (Q4AEI0; physiological direction left-to-right; by similarity); GPX1, Glutathione peroxidase 1 (Q4AEI3; physiological direction left-to-right; by similarity)
- Sapajus apella (Brown-capped capuchin) (Cebus apella): GPX2, Glutathione peroxidase 2 (Q4AEH7; physiological direction left-to-right; by similarity); GPX1, Glutathione peroxidase 1 (Q4AEI1; physiological direction left-to-right; by similarity)

Literature: PMID:8428933, PMID:36608588
